A pathway in Homo sapiens.

Steps of the pathway:
- IL-15 (IL15) [endometrial stromal cell] stimulates Nk cell proliferation and differentiation (PMID 34681751)
- Nk-cell -> Nk-cell (PMID 36681283, 16107277)
- Progesterone stimulates L-selectin (SELL) (PMID 36681283, 16107277)
- L-selectin (SELL) binds α4-integrin (ITGA4) [lymph node] (PMID 36681283, 16107277)
- α4-integrin (ITGA4) [lymph node] stimulates (CX3CL1, CCL3, CCL8, CCL4 (CCL4L1), CCL2, CCL7, CCL5, CXCL8) (PMID 16136782, 16107277)
- (CX3CL1, CCL3, CCL8, CCL4 (CCL4L1), CCL2, CCL7, CCL5, CXCL8) stimulates Nk cell chemotaxis into endometrium (PMID 16136782)
- PGR [endometrial stromal cell] stimulates (CX3CL1, CXCL10, CXCL8, CCL2) (PMID 34426671)
- PGR [endometrial stromal cell] stimulates IL-15 (IL15) [endometrial stromal cell] (PMID 34681751)
- PGR [endometrial stromal cell] stimulates CXCL12 [extracellular region]
- (CX3CL1, CXCL10, CXCL8, CCL2) stimulates Local uNk cell proliferation & differentiation (PMID 34426671)
- IL-15 (IL15) [endometrial stromal cell] stimulates Local uNk cell proliferation & differentiation
- IL-15 (IL15) [endometrial stromal cell] binds γc (IL2RG):IL2RB:IL15RA complex (PMID 34681751)
- γc (IL2RG):IL2RB:IL15RA complex stimulates GAB3 [uNk-cell] (PMID 34681751)
- GAB3 [uNk-cell] stimulates (MAPK11, MAPK3, MAP2K4) (PMID 34681751)
- (MAPK11, MAPK3, MAP2K4) stimulates Anti-inflammatory (PMID 34681751)
- CXCL12 [extracellular region] stimulates Local uNk cell proliferation & differentiation (PMID 25820695)
- CXCL12 [extracellular region] binds CXCR4 [uNk-cell] (PMID 25820695)
- Progesterone stimulates (IL-15 (IL15), CXCL10, CXCL8, IL-6 (IL6), CXCL11) (PMID 34681751, 36681283, 39603954, 16136782, 18396783, 34512661)
- Progesterone binds PGR (PMID 34681751, 12620484)
- Progesterone binds NR3C1 [uNk-cell] (PMID 22380541, 28874155, 34512661)
- Progesterone stimulates HLA-G (PMID 25870595, 30619262, 34512661)
- Progesterone stimulates PIBF1 (PMID 30619262)
- (IL-15 (IL15), CXCL10, CXCL8, IL-6 (IL6), CXCL11) stimulates Trophoblast invasion (PMID 36681283, 39603954, 34681751, 16136782, 34512661)
- PGR stimulates VEGFA [endometrial stromal cell]
- VEGFA [endometrial stromal cell] stimulates Angiogenesis & uNK cell homing
- NR3C1 [uNk-cell] -| (IFN-γ (IFNG), CD69) (PMID 22380541, 28874155)
- (IFN-γ (IFNG), CD69) stimulates Anti-inflammatory
- HLA-G binds KIR2DL4 (PMID 25870595, 34512661)
- KIR2DL4 stimulates (IL-6 (IL6), CXCL8, TNF) (PMID 25870595)
- (IL-6 (IL6), CXCL8, TNF) stimulates Spiral artery remodeling (PMID 25870595)
- PIBF1 stimulates (IL3, IL10, IL4) (PMID 30619262)
- L-selectin (SELL) [Nk-cell] binds VCAM1 (PMID 16136782)
- L-selectin (SELL) [Nk-cell] binds α4-integrin (ITGA4) (PMID 16136782, 16107277)
- L-selectin (SELL) [Nk-cell] binds MADCAM1 (PMID 16136782)
- Estrogen binds ESR2 (PMID 25820695)
- ESR2 stimulates CXCR4 [uNk-cell] (PMID 25820695)
- ESR2 stimulates CCL2 [uNk-cell] (PMID 25820695, 34512661)
- CCL2 [uNk-cell] stimulates VEGFA [endometrial stromal cell] (PMID 25820695)
- JAK3:JAK1:γc (IL2RG):IL2RB:IL15RA complex catalyses (STAT5A, STAT5B) (PMID 33815365)
- (STAT5A, STAT5B) stimulates (BCL2, MCL1, VEGFA) (PMID 33815365)
- JAK1 [uNk-cell] binds IL15RA [uNk-cell] (PMID 33815365)
- JAK1 [uNk-cell] binds IL2RB [uNk-cell] (PMID 33815365)
- Estradiol binds ESR2 [endometrial stromal cell] (PMID 15557169)
- ESR2 [endometrial stromal cell] stimulates (CXCL11, CXCL10) (PMID 15557169)
- (CXCL11, CXCL10) binds CXCR3 (PMID 15557169)
- CXCR3 stimulates Nk cell chemotaxis into endometrium (PMID 15557169, 16107277)
- JAK3 [uNk-cell] binds γc (IL2RG) [uNk-cell] (PMID 33815365)
- Progesterone binds PGR [endometrial stromal cell] (PMID 15557169)
- PGR [endometrial stromal cell] stimulates (CXCL11, CXCL10) (PMID 15557169, 16136782)
- extracellular region stimulates Anti-inflammatory (PMID 30619262)
- VEGFA [extracellular region] stimulates Spiral artery remodeling
- Progesterone binds PGR [endometrial stromal cell] (PMID 34681751)
- NKp46 (NCR1) [uNk-cell] stimulates Unknown hormone interaction
- NKp30 (NCR3) [uNk-cell] stimulates Unknown hormone interaction
- NKp44 (NCR2) [uNk-cell] stimulates Unknown hormone interaction
- hCG binds MRC1 [uNk-cell] (PMID 31921157)
- MRC1 [uNk-cell] stimulates (ANGPT1, ANGPT2, VEGFA) (PMID 31921157)
- (ANGPT1, ANGPT2, VEGFA) stimulates Spiral artery remodeling (PMID 31921157)
- Nk-cell -> eNk-cell (PMID 35720413)
- Nk-cell -> uNk1-cell (PMID 35720413)
- Nk-cell -> uNk2-cell (PMID 35720413)
- Nk-cell -> uNK3-cell (PMID 35720413)

Also drawn, without a connecting line: GATA2 [endometrial stromal cell]

Gene products (52): BCL2, MAPK11, CX3CL1, CXCL12, CCL3, CCL8, MAPK3, GAB3, JAK3, STAT5A, CCL4L1, MAP2K4, ANGPT1, JAK1, ANGPT2, CXCR4, MRC1, KIR2DL4, CXCL10, CXCL8, VEGFA, ESR2, CCL2, IL3, IL6, IL15, HLA-G, CXCL11, PGR, NCR3, NR3C1, NCR2, NCR1, IFNG, CD69, ITGA4, CCL7, CCL5, SELL, CXCR3, GATA2, TNF, PIBF1, IL10, IL4, STAT5B, MCL1, IL2RG, IL2RB, IL15RA, MADCAM1, VCAM1

Small molecules: Estradiol, Progesterone, Estrogen, hCG

Pathway name: Uterine natural killer cells and progesterone, estrogen, and chorionic gonadotropin
Organism: Homo sapiens. WikiPathways WP5569.
Classified as: natural killer cell; cytokine mediated signaling pathway; Jak-Stat signaling pathway; immune response pathway; immune system disease; extravillous trophoblast; endothelial cell; chemokine mediated signaling pathway; integrin mediated signaling pathway

Immunometabolism at maternal-fetal interface: interactions between the hormones progesterone (P4), estrogen (estradiol, E2), and human chorionic gonadotropin (hCG) and uterine natural killer cells (uNK). This model represents the secretory phase of the menstrual cycle and first trimester period of pregnancy for these interactions.

Diagram labels: First trimester period (decidualization); Nk-cell; Circulating peripheral Nk-cells; Endometrium; Blastocyst; Lymph node; Nk cell chemotaxis into endometrium; Endothelial cell; EVT; EVT cells; Endometrial cell; Endometrial stromal cell; RECRUITMENT; Transmigration of Nk-cell; MIGRATION; Cell survival; uNk-cell; Nucleus; PROLIFERATION; DIFFERENTIATION; Main subgroup of uNk-cell (55%)
Notes on components:
- NR3C1: Glucocorticoid receptor
References:
- Kitaya K et al. (2003) Effect of female sex steroids on human endometrial CD16neg CD56bright natural killer cells. Fertil Steril. PMID 12620484
- Gordon SM (2021) Interleukin-15 in Outcomes of Pregnancy. Int J Mol Sci. PMID 34681751
- Schumacher A et al. (2019) Human Chorionic Gonadotropin-Mediated Immune Responses That Facilitate Embryo Implantation and Placentation. Front Immunol. PMID 31921157
- Guo W et al. (2012) Glucocorticoid receptor mediates the effect of progesterone on uterine natural killer cells. Am J Reprod Immunol. PMID 22380541
- Qu X et al. (2008) Osteopontin expression in human decidua is associated with decidual natural killer cells recruitment and regulated by progesterone. In Vivo. PMID 18396783
- van den Heuvel M et al. . PMID 16107277
- Szekeres-Bartho J et al. (2018) The Role of Extracellular Vesicles and PIBF in Embryo-Maternal Immune-Interactions. Front Immunol. PMID 30619262
- Zhou J et al. (2025) Cytokine modulation and immunoregulation of uterine NK cells in pregnancy disorders. Cytokine Growth Factor Rev. PMID 39603954
- Zhang X et al. (2021) Role of Decidual Natural Killer Cells in Human Pregnancy and Related Pregnancy Complications. Front Immunol. PMID 34512661
- Gibson DA et al. (2015) Estrogen-dependent regulation of human uterine natural killer cells promotes vascular remodelling via secretion of CCL2. Hum Reprod. PMID 25820695
- Gregori S et al. (2015) HLA-G Orchestrates the Early Interaction of Human Trophoblasts with the Maternal Niche. Front Immunol. PMID 25870595
- Sentman CL et al. (2004) Recruitment of uterine NK cells: induction of CXC chemokine ligands 10 and 11 in human endometrium by estradiol and progesterone. J Immunol. PMID 15557169
- van den Heuvel MJ et al. (2005) Trafficking of circulating pro-NK cells to the decidualizing uterus: regulatory mechanisms in the mouse and human. Immunol Invest. PMID 16136782
- Gong H et al. (2017) The regulation of ovary and conceptus on the uterine natural killer cells during early pregnancy. Reprod Biol Endocrinol. PMID 28874155
- Wang F et al. (2021) Biology and pathology of the uterine microenvironment and its natural killer cells. Cell Mol Immunol. PMID 34426671
- Wang X et al. (2021) Transcription Factors Associated With IL-15 Cytokine Signaling During NK Cell Development. Front Immunol. PMID 33815365
- Xie M et al. (2022) Uterine Natural Killer Cells: A Rising Star in Human Pregnancy Regulation. Front Immunol. PMID 35720413
- Motomura K et al. (2023) The effects of progesterone on immune cellular function at the maternal-fetal interface and in maternal circulation. J Steroid Biochem Mol Biol. PMID 36681283